MNXR192891: reaction in the MetaNetX namespace

Reaction: aminomalonyl-[ClbO polyketide synthase] (MNXM1133984) + myristoyl-D-asparaginyl-butan-2-aminyl-malonyl-1-aminocyclopropane-1-carboxyl-acetyl-aminomethyl-1,3-thiazole-4-carboxy-2-(aminomethyl)-1,3-thiazole-4-carboxyl-[ClbK polyketide synthase] (MNXM1134032) = myristoyl-D-asparaginyl-butan-2-aminyl-malonyl-1-aminocyclopropane-1-carboxyl-acetyl-aminomethyl-1,3-thiazole-4-carboxy-2-(aminomethyl)-1,3-thiazole-4-carboxyl-glycyl-[ClbO polyketide synthase] (MNXM1134029) + a holo [ClbK polyketide synthase] (MNXM1134228) + CO2 (MNXM13)
Mass and charge balanced.
Compounds:
- aminomalonyl-[ClbO polyketide synthase] (MNXM1133984; metacycM:Aminomalonyl-ClbO-PKS), C17H28N4O11PS*2, charge -1, SMILES [*]N[C@@H](COP(=O)([O-])OCC(C)(C)[C@@H](O)C(=O)NCCC(=O)NCCSC(=O)[C@@H]([NH3+])C(=O)[O-])C([*])=O
- myristoyl-D-asparaginyl-butan-2-aminyl-malonyl-1-aminocyclopropane-1-carboxyl-acetyl-aminomethyl-1,3-thiazole-4-carboxy-2-(aminomethyl)-1,3-thiazole-4-carboxyl-[ClbK polyketide synthase] (MNXM1134032; metacycM:C14-N-but-mal-Cyclo-Ac-G-C-G-C-ClbK-PKS), C55H83N11O17PS3*2, charge -1, SMILES [*]N[C@@H](COP(=O)([O-])OCC(C)(C)[C@@H](O)C(=O)NCCC(=O)NCCSC(=O)C1=CSC([C@H](N)C(=O)C2=CSC(CNC(=O)CC(=O)C3(NC(=O)CC(=O)CC[C@H](C)NC(=O)[C@@H](CC(N)=O)NC(=O)CCCCCCCCCCCCC)CC3)=N2)=N1)C([*])=O
- myristoyl-D-asparaginyl-butan-2-aminyl-malonyl-1-aminocyclopropane-1-carboxyl-acetyl-aminomethyl-1,3-thiazole-4-carboxy-2-(aminomethyl)-1,3-thiazole-4-carboxyl-glycyl-[ClbO polyketide synthase] (MNXM1134029; metacycM:C14-N-but-mal-Cyc-Ac-G-C-G-C-G-ClbO-PKS), C57H86N12O18PS3*2, charge -1, SMILES [*]N[C@@H](COP(=O)([O-])OCC(C)(C)[C@@H](O)C(=O)NCCC(=O)NCCSC(=O)[C@@H](N)C(=O)C1=CSC([C@H](N)C(=O)C2=CSC(CNC(=O)CC(=O)C3(NC(=O)CC(=O)CC[C@H](C)NC(=O)[C@@H](CC(N)=O)NC(=O)CCCCCCCCCCCCC)CC3)=N2)=N1)C([*])=O
- a holo [ClbK polyketide synthase] (MNXM1134228; metacycM:ClbK-PKS), C14H25N3O8PS*2, charge -1, SMILES [*]N[C@@H](COP(=O)([O-])OCC(C)(C)[C@@H](O)C(=O)NCCC(=O)NCCS)C([*])=O
- CO2 (MNXM13; chebi:16526), CO2, charge 0, SMILES O=C=O

The same reaction in each source database:
- MetaCyc RXN-21130: myristoyl-D-asparaginyl-butan-2-aminyl-malonyl-1-aminocyclopropane-1-carboxyl-acetyl-aminomethyl-1,3-thiazole-4-carboxy-2-(aminomethyl)-1,3-thiazole-4-carboxyl-[ClbK polyketide synthase] + aminomalonyl-[ClbO polyketide synthase] => myristoyl-D-asparaginyl-butan-2-aminyl-malonyl-1-aminocyclopropane-1-carboxyl-acetyl-aminomethyl-1,3-thiazole-4-carboxy-2-(aminomethyl)-1,3-thiazole-4-carboxyl-glycyl-[ClbO polyketide synthase] + a holo [ClbK polyketide synthase] + CO2
